6-acetamido-2-oxohexanoate:2-oxoglutarata aminotransferase
KEGG reaction R04028

[Equation]
6-Acetamido-3-aminohexanoate + 2-Oxoglutarate <=> 6-Acetamido-3-oxohexanoate + L-Glutamate

[Compounds]
  L-Glutamate (C00025, C5H9NO4)
  2-Oxoglutarate (C00026, C5H6O5)
  6-Acetamido-3-oxohexanoate (C03682, C8H13NO4)
  6-Acetamido-3-aminohexanoate (C03846, C8H16N2O3)

[Substrate-product pairs]
  L-Glutamate / 2-Oxoglutarate (RC00006)
  6-Acetamido-3-oxohexanoate / 6-Acetamido-3-aminohexanoate (RC00888)

[Enzymes]
  N6-acetyl-beta-lysine transaminase (EC 2.6.1.65)

[Cross-references]
  RHEA: 16892
